Pathways enriched for each chemical
Mining Public Toxicogenomic Data Reveals Insights and Challenges in Delineating Liver Steatosis Adverse Outcome Pathways. Mohamed Diwan M. AbdulHameed, et al. Front Genet. 2019;10:1007. PMC6813744, F3

Pathways enriched for each chemical. Red hexagons indicate steatogenic chemicals. Blue circles indicate pathways enriched for two or more chemicals. Orange circles indicate pathways enriched for only one chemical. An edge (shown in grey) was created between the chemical and the pathway if the pathway is enriched in any dose/time exposures for that particular chemical. Signaling pathways enriched for more than two chemicals were marked with red start. Signaling pathways enriched for one or two chemicals were marked with green star.

Possible Homo sapiens genes, matched automatically to the figure's text: PRKAG2, PRKAG3, PRKAA1, PRKAA2, PRKAB1, PRKAB2, PRKAG1, CXCL13, CXCL1, CXCL2, CXCL3, CXCL8, CXCL10, CXCL9, PF4, PPBP, CXCL6, CXCL11, CXCL5, CXCL12, CXCL14, CD36, FOXO6, FOXO1, FOXO3, FOXO4, IL17A, MAPK14, MAPK1, MAPK3, MAPK8, MAPK11, MAPK9, MAPK10, MAPK13, MAPK12, TP53, PPARA, PPARD, PPARG, TGFB1, TGFB2, TGFB3
